# Module M25.10: DNA-templated transcription, initiation

Organism: Bacillus subtilis subsp. subtilis str. 168
Source: Abasy Atlas
Method: natural decomposition of the regulatory network into locally independent modules

Genes:
- sigL: RNA polymerase sigma-54 factor

Enriched processes: DNA-templated transcription, initiation (GO:0006352, q = 4.4e-02)
